MNXR179477: RXN-6382-(NADP)

Reaction: beta-alanine + NADPH = NADP(+) + 3-aminopropanal
Not balanced or not checked.
Compounds:
- beta-alanine (MNXM144; chebi:57966), C3H7NO2, charge 0, SMILES [NH3+]CCC(=O)[O-]
- NADPH (MNXM738702; chebi:57783), C21H26N7O17P3, charge -4, SMILES NC(=O)C1=CN([C@@H]2O[C@H](COP(=O)([O-])OP(=O)([O-])OC[C@H]3O[C@@H](N4C=NC5=C4N=CN=C5N)[C@H](OP(=O)([O-])[O-])[C@@H]3O)[C@@H](O)[C@H]2O)C=CC1
- NADP(+) (MNXM5; chebi:58349), C21H25N7O17P3, charge -3, SMILES NC(=O)C1=CC=C[N+]([C@@H]2O[C@H](COP(=O)([O-])OP(=O)([O-])OC[C@H]3O[C@@H](N4C=NC5=C4N=CN=C5N)[C@H](OP(=O)([O-])[O-])[C@@H]3O)[C@@H](O)[C@H]2O)=C1
- 3-aminopropanal (MNXM736082; chebi:58374), C3H8NO, charge 1, SMILES [NH3+]CCC=O

The same reaction in each source database:
- ModelSEED rxn30869 (RXN-6382-(NADP); reac_852): NADP + 3-Aminopropanal = NADPH + beta-Alanine
